Organism: Mus musculus
Source: MouseCyc (gene list; steps from MetaCyc)

Genes (3): Papss1, Papss2, Suox

Pathway name: sulfur metabolism

Identifier: PWY3DJ-35888
